PLA2G7: pathway-derived functional interactions
Reactome functional interaction network. Organism: Homo sapiens.

PLA2G7 acts on [catalysis] GHRL.
PLA2G7 is functionally linked, without direction, to [same complex, shared input] PAFAH1B1.